Pathway: L-leucine biosynthesis
Organism: Xanthomonas oryzae pv. oryzae (strain KACC10331 / KXO85)

Class: Amino-acid biosynthesis

Sub-pathway: L-leucine from 3-methyl-2-oxobutanoate
Step 1 of 4: 2-isopropylmalate synthase, gene leuA (XOO0941), UniProt Q5H4C6, EC 2.3.3.13
  3-methyl-2-oxobutanoate + acetyl-CoA + H2O = (2S)-2-isopropylmalate + CoA + H(+) [RHEA:21524]
  Cofactors: Mn(2+)
  Location: Cytoplasm
  Function: Catalyzes the condensation of the acetyl group of acetyl-CoA with 3-methyl-2-oxobutanoate (2-ketoisovalerate) to form 3-carboxy-3-hydroxy-4-methylpentanoate (2-isopropylmalate).
  Evidence for the pathway: by sequence model
Step 2 of 4: 3-isopropylmalate dehydratase large subunit, gene leuC (XOO0936), UniProt Q5H4D1, EC 4.2.1.33
  (2R,3S)-3-isopropylmalate = (2S)-2-isopropylmalate [RHEA:32287]
  Cofactors: [4Fe-4S] cluster
  Function: Catalyzes the isomerization between 2-isopropylmalate and 3-isopropylmalate, via the formation of 2-isopropylmaleate.
  Evidence for the pathway: by sequence model
Step 2 of 4: 3-isopropylmalate dehydratase small subunit, gene leuD (XOO0937), UniProt Q5H4D0, EC 4.2.1.33
  (2R,3S)-3-isopropylmalate = (2S)-2-isopropylmalate [RHEA:32287]
  Evidence for the pathway: by sequence model
Step 3 of 4: 3-isopropylmalate dehydrogenase, gene leuB (XOO0940), UniProt Q5H4C7, EC 1.1.1.85
  (2R,3S)-3-isopropylmalate + NAD(+) = 4-methyl-2-oxopentanoate + CO2 + NADH [RHEA:32271]
  Cofactors: Mg(2+), Mn(2+)
  Location: Cytoplasm
  Function: Catalyzes the oxidation of 3-carboxy-2-hydroxy-4-methylpentanoate (3-isopropylmalate) to 3-carboxy-4-methyl-2-oxopentanoate. The product decarboxylates to 4-methyl-2 oxopentanoate.
  Evidence for the pathway: by sequence model
